Polystyrenes
Ictalurus punctatus, Comparative Toxicogenomics Database, MeSH D011137

Interactions in context:
- [Polystyrenes analog co-treated with bisphenol A] results in increased expression of HAMP mRNA (PMID 37236480)
- [Polystyrenes analog co-treated with bisphenol A] results in decreased expression of IL10 mRNA (PMID 37236480)
- [Polystyrenes analog co-treated with bisphenol A] results in increased expression of IL1B mRNA (PMID 37236480)
- [Polystyrenes analog co-treated with bisphenol A] results in increased expression of TLR3 mRNA (PMID 37236480)
- [Polystyrenes analog co-treated with bisphenol A] results in increased expression of TLR5 mRNA (PMID 37236480)

Effects on cell and tissue processes:
- [Polystyrenes analog co-treated with bisphenol A] results in increased positive regulation of catalase activity, in Intestines, Liver (PMID 37236480)
- [Polystyrenes analog co-treated with bisphenol A] results in increased positive regulation of lipid catabolic process, in Intestines, Liver (PMID 37236480)
- [Polystyrenes analog co-treated with bisphenol A] results in increased positive regulation of superoxide dismutase activity, in Intestines, Liver (PMID 37236480)
